L-threo-3-Methylaspartate + 2-Oxoglutarate <=> Methyloxaloacetate + L-Glutamate
KEGG reaction R04269

[Equation]
L-threo-3-Methylaspartate + 2-Oxoglutarate <=> Methyloxaloacetate + L-Glutamate

[Compounds]
  L-Glutamate (C00025, C5H9NO4)
  2-Oxoglutarate (C00026, C5H6O5)
  L-threo-3-Methylaspartate (C03618, C5H9NO4)
  Methyloxaloacetate (C06030, C5H6O5)

[Substrate-product pairs]
  L-Glutamate / 2-Oxoglutarate (RC00006)
  L-threo-3-Methylaspartate / Methyloxaloacetate (RC00036)

[Pathways]
  C5-Branched dibasic acid metabolism (map00660)
